Pathway figure: Chemotactic Signaling Cascades
Paper: Using Biomaterials to Modulate Chemotactic Signaling for Central Nervous System Repair. Kassondra Hickey, et al. Biomed Mater. 2018 Apr 27;13(4):044106-044106. PMC5991092, F1

Caption: Chemotactic Signaling Cascades. The leading edge of a migratory cell (right side) responds to chemotactic molecules initiating intracellular signaling that culminates in F-actin polymerization to protrude the cell towards the source. The trailing edge of the cell (left side) responds with myosin contraction pulling the cell off the substrate with PIP3-phosphatases (PTEN) dephosphorylating PIP3 to PIP2. (A) TorC2 pathway (PI3K independent): A chemotactic ligand binds to the GPCR activating an intermediate G-protein and subsequently the Tor Complex 2 (TorC2). The complex then phosphorylates protein kinase B related kinase (PKBR1) at the membrane leading to phosphorylation of several cytoskeletal proteins including TalinB. (B) The PIP3/PI3K pathway: A chemotactic ligand binds to the GPCR leading to recruitment of PI3K to the membrane. PI3K phosphorylates PIP2 to PIP3, PIP3 then activates Rac initiating F-actin polymerization. The F-actin polymerization stimulates additional recruitment of PIP3 and Rac creating a positive feedback loop at the cell’s leading edge.
